Automatic matches of the figure's words to Homo sapiens gene names (unchecked): RHPN2, PCDH7, ARHGAP5, RHOA, PLD3, SCUBE2, TWIST2, RAB32, TNF, ZNF267, IRAK2, MMD, NFRKB, TPD52L2, GRIP2, PSMA2, UBC, UBB, SNAP91, GAN, PRKG2, STC1, ELK1, BMF, FOS, BCL2, CAP2, LIMA1, FEZ2, RAB31, ESPN, TGFB1, TMOD3, KLK11, PTPRK, FCAR, RPN2

Caption: Significant signaling pathway networks mined from nitroproteomic dataset. (a) Network is derived from adenoma nitroproteomic data and function in cancer, cell cycle, reproductive system disease. A gray node denotes an identified nitroprotein or protein that interact with nitroproteins in our study. (b) Network is derived from control nitroproteomic data and function in gene expression, cellular development, and connective tissue development and function. A gray node denotes an identified nitroprotein in our studies. An orange solid edge denotes a direct relationship between two nodes (molecules: proteins, genes). An orange unsolid edge denotes an indirect relationship between two nodes (molecules: proteins, genes). The various shapes of nodes denote the different functions. A curved line means intracellular translocation; a curved arrow means extracellular translocation. Reproduced from Zhan and Desiderio [], with permission from BioMed Central open access journal, copyright remains with the authors.
Paper: Pituitary Adenoma Nitroproteomics: Current Status and Perspectives. Xianquan Zhan, et al. Oxid Med Cell Longev. 2013;2013:580710. PMC3606787, F8
Pathway figure: Significant signaling pathway networks mined from nitroproteomic dataset
